Organism: Homo sapiens
Source: DIANA-TarBase

Experimentally supported targets (14):
- PPIA (peptidylprolyl isomerase A)
- RTN4 (reticulon 4)
- SNRPB (small nuclear ribonucleoprotein polypeptides B and B1)
- GATAD2B (GATA zinc finger domain containing 2B)
- PHF20 (PHD finger protein 20)
- SDF4 (stromal cell derived factor 4)
- HSP90AB1 (heat shock protein 90 alpha family class B member 1)
- RBM15 (RNA binding motif protein 15)
- CCT3 (chaperonin containing TCP1 subunit 3)
- COL1A2 (collagen type I alpha 2 chain)
- ZNF207 (zinc finger protein 207)
- NOL6 (nucleolar protein 6)
- EEF2 (eukaryotic translation elongation factor 2)
- IQGAP3 (IQ motif containing GTPase activating protein 3)

microRNA: hsa-miR-611
